Relations of Homo sapiens TUBB8B in Comparative Toxicogenomics Database, through Pathway Commons

TUBB8B is affected by (-)-epigallocatechin 3-gallate [PMID 31195006].